PYCR2 (Homo sapiens): relations recorded in Recon X
Pathway Commons derived these pairs by rule from the database's reactions. Any PMIDs belong to those reactions, and may not test the pair.

PYCR2 catalyses a step that follows the step catalysed by AACS [PMID 438652, 6173037, 10749848, 10843999, 10884298, 12623130 and 1 more]; AANAT [PMID 438652, 6173037, 8661026, 10749848, 10884298, 15026425]; ACAA1 [PMID 3597357, 4062874, 9214289, 10502673]; ACAA2 [PMID 3597357, 4062874, 9214289, 10502673]; ACADVL [PMID 12654921, 20195903, 20490924]; ACAT2 [PMID 438652, 6173037, 10749848, 10884298, 15026425]; ACOT12 [PMID 238571, 438652, 2901103, 6109001, 6173037, 10749848 and 6 more]; ACOT6 [PMID 438652, 6173037, 9153233, 10092594, 10578051, 10749848 and 9 more]; ACP2 [PMID 438652, 3741411, 6173037, 6884990, 10749848, 10884298 and 3 more]; ACP3 [PMID 438652, 3741411, 6173037, 6884990, 10749848, 10884298 and 3 more]; ACP5 [PMID 438652, 3741411, 6173037, 6884990, 10749848, 10884298 and 3 more]; ACP6 [PMID 438652, 3741411, 6173037, 6884990, 10749848, 10884298 and 3 more]; ACSBG2 [PMID 438652, 6173037, 10749848, 10884298, 15026425, 16868315 and 1 more]; ACSL1 [PMID 438652, 1531127, 6173037, 10749848, 10884298, 15026425 and 1 more]; ACSL3 [PMID 438652, 1531127, 6173037, 10749848, 10884298, 15026425 and 1 more]; ACSL4 [PMID 438652, 6173037, 10749848, 10884298, 15026425, 15292367]; ACSL5 [PMID 438652, 1531127, 6173037, 10749848, 10884298, 15026425]; ACSS2 [PMID 438652, 6173037, 10749848, 10843999, 10884298, 12623130 and 1 more]; ADK [PMID 438652, 6173037, 10749848, 10884298, 15026425]; ADSL [PMID 438652, 1302001, 2004782, 6173037, 10749848, 10884298 and 1 more]; AGPAT1 [PMID 438652, 6173037, 10749848, 10884298, 15026425]; AGPAT2 [PMID 438652, 6173037, 10749848, 10884298, 15026425]; AGPAT4 [PMID 438652, 6173037, 10749848, 10884298, 15026425]; AGPAT5 [PMID 438652, 6173037, 10749848, 10884298, 15026425]; AK1 [PMID 438652, 6173037, 10749848, 10884298, 15026425].
PYCR2 catalyses a step that follows the step catalysed by AK5 [PMID 438652, 6173037, 9434148, 10749848, 10884298, 15026425]; AK7 [PMID 438652, 6173037, 10749848, 10884298, 15026425]; ALDH1A3 [PMID 438652, 6173037, 6884990, 10749848, 10884298, 11579996 and 3 more]; ALDH1B1 [PMID 3597357, 9214289, 10453733, 11047755]; ALDH2 [PMID 3597357, 9214289, 10453733, 11047755]; ALDH3A1 [PMID 438652, 6173037, 6884990, 10749848, 10884298, 11579996 and 3 more]; ALDH3A2 [PMID 3597357, 9214289, 10453733, 11047755]; ALDH3B1 [PMID 438652, 6173037, 6884990, 10749848, 10884298, 11579996 and 3 more]; ALDH3B2 [PMID 438652, 6173037, 6884990, 10749848, 10884298, 11579996 and 3 more]; ALDH7A1 [PMID 3597357, 9214289, 10453733, 11047755]; ALDH9A1 [PMID 3597357, 9214289, 10453733, 11047755]; ALPG [PMID 438652, 3741411, 6173037, 6884990, 10749848, 10884298 and 3 more]; ALPI [PMID 438652, 3741411, 6173037, 6884990, 10749848, 10884298 and 3 more]; ALPL [PMID 438652, 3741411, 6173037, 6884990, 10749848, 10884298 and 3 more]; ALPP [PMID 438652, 3741411, 6173037, 6884990, 10749848, 10884298 and 3 more]; APRT [PMID 438652, 6173037, 10749848, 10884298, 14674717, 15026425 and 1 more]; ASNS [PMID 438652, 2564390, 2886907, 6173037, 10749848, 10884298 and 1 more]; BAAT [PMID 438652, 6173037, 9153233, 10092594, 10578051, 10749848 and 10 more]; BCKDHA [PMID 1429740, 2914958, 3597357, 9214289]; BCKDHB [PMID 1429740, 2914958, 3597357, 9214289]; BPNT1 [PMID 438652, 6173037, 10224133, 10749848, 10884298, 15026425]; CFAP410 [PMID 340460, 2115809, 2923620, 3338458, 3597357, 8401296 and 7 more]; CHAT [PMID 438652, 6173037, 10749848, 10861222, 10884298, 15026425]; COASY [PMID 438652, 6173037, 10749848, 10884298, 15026425]; COQ3 [PMID 1965190, 3597357, 7380842, 9214289, 10777520, 11051212].
PYCR2 catalyses a step that follows the step catalysed by CPT1A [PMID 44, 438652, 1988962, 3955080, 6173037, 7551818 and 35 more]; CPT1B [PMID 44, 438652, 1988962, 3955080, 6173037, 7551818 and 35 more]; CPT1C [PMID 44, 438652, 1988962, 3955080, 6173037, 7551818 and 35 more]; CPT2 [PMID 44, 438652, 1988962, 3955080, 6173037, 7551818 and 36 more]; DBT [PMID 1429740, 2914958, 3597357, 9214289]; DGAT1 [PMID 438652, 6173037, 10749848, 10884298, 11481335, 15026425]; DGAT2 [PMID 438652, 6173037, 10749848, 10884298, 11481335, 15026425]; DHODH [PMID 3597357, 9214289, 9693067, 10727948]; DLD [PMID 1429740, 2914958, 3597357, 9214289]; ECI1 [PMID 8012501, 8188243, 15351645]; ELOVL4 [PMID 438652, 6173037, 10749848, 10884298, 11138005, 15026425 and 1 more]; ENPP1 [PMID 438652, 1315502, 3741411, 6173037, 6884990, 10749848 and 4 more]; ENTPD1 [PMID 3081514, 3597357, 9214289]; ENTPD3 [PMID 3081514, 3597357, 9214289]; ENTPD8 [PMID 3081514, 3597357, 9214289]; ETFDH [PMID 3597357, 9214289, 10444348, 12049629]; FAM227B [PMID 438652, 448355, 487087, 6173037, 10749848, 10884298 and 1 more]; FASN [PMID 438652, 2669958, 6173037, 9759482, 10749848, 10884298 and 5 more]; GALK1 [PMID 438652, 448355, 487087, 6173037, 10749848, 10884298 and 1 more]; GLYAT [PMID 657530, 3597357, 3707752, 9214289, 11406611]; GMPS [PMID 438652, 6173037, 10749848, 10884298, 15026425]; GNPAT [PMID 438652, 6173037, 9459311, 10749848, 10884298, 15026425]; GNPNAT1 [PMID 438652, 6173037, 10749848, 10884298, 15026425]; GPAT4 [PMID 438652, 6173037, 10749848, 10884298, 15026425]; GPD2 [PMID 438652, 1924964, 2009071, 2884217, 6173037, 7341659 and 4 more].
PYCR2 catalyses a step that follows the step catalysed by HADHB [PMID 3597357, 4062874, 9214289, 10502673, 12654921, 20195903 and 1 more]; HIBCH [PMID 438652, 6173037, 8824301, 10749848, 10884298, 15026425]; HLCS [PMID 438652, 6173037, 10749848, 10884298, 15026425]; HMGCR [PMID 438652, 6173037, 6833883, 10749848, 10884298, 15026425 and 2 more]; HMGCS1 [PMID 438652, 1358203, 6173037, 10749848, 10884298, 15026425]; HMGCS2 [PMID 438652, 1358203, 6173037, 10749848, 10884298, 15026425]; IDH1 [PMID 438652, 1735445, 1988962, 2355017, 6173037, 6361812 and 4 more]; IDH2 [PMID 438652, 1735445, 1988962, 2355017, 6173037, 6361812 and 4 more]; IVD [PMID 3597357, 9214289]; MARK1 [PMID 340460, 2115809, 2923620, 3338458, 3597357, 8401296 and 7 more]; MCCC1 [PMID 3597357, 9214289, 11181649, 11406611]; MCCC2 [PMID 3597357, 9214289, 11181649, 11406611]; MOGAT1 [PMID 438652, 6173037, 10749848, 10884298, 15026425]; MOGAT2 [PMID 438652, 6173037, 10749848, 10884298, 15026425]; MPST [PMID 8012501, 8188243, 12654921]; MYO5B [PMID 3597357, 4062874, 9214289, 10502673]; NADSYN1 [PMID 438652, 6173037, 10749848, 10884298, 15026425]; NDUFA1 [PMID 3597357, 7180843, 9214289, 19185523, 19185524]; NDUFA10 [PMID 3597357, 7180843, 9214289, 19185523, 19185524]; NDUFA11 [PMID 3597357, 7180843, 9214289, 19185523, 19185524]; NDUFA12 [PMID 3597357, 7180843, 9214289, 19185523, 19185524]; NDUFA13 [PMID 3597357, 7180843, 9214289, 19185523, 19185524]; NDUFA2 [PMID 3597357, 7180843, 9214289, 19185523, 19185524]; NDUFA3 [PMID 3597357, 7180843, 9214289, 19185523, 19185524]; NDUFA4 [PMID 3597357, 7180843, 9214289, 19185523, 19185524].
PYCR2 catalyses a step that follows the step catalysed by NDUFA5 [PMID 3597357, 7180843, 9214289, 19185523, 19185524]; NDUFA6 [PMID 3597357, 7180843, 9214289, 19185523, 19185524]; NDUFA7 [PMID 3597357, 7180843, 9214289, 19185523, 19185524]; NDUFA8 [PMID 3597357, 7180843, 9214289, 19185523, 19185524]; NDUFA9 [PMID 3597357, 7180843, 9214289, 19185523, 19185524]; NDUFAB1 [PMID 3597357, 7180843, 9214289, 19185523, 19185524]; NDUFB1 [PMID 3597357, 7180843, 9214289, 19185523, 19185524]; NDUFB10 [PMID 3597357, 7180843, 9214289, 19185523, 19185524]; NDUFB2 [PMID 3597357, 7180843, 9214289, 19185523, 19185524]; NDUFB3 [PMID 3597357, 7180843, 9214289, 19185523, 19185524]; NDUFB4 [PMID 3597357, 7180843, 9214289, 19185523, 19185524]; NDUFB5 [PMID 3597357, 7180843, 9214289, 19185523, 19185524]; NDUFB6 [PMID 3597357, 7180843, 9214289, 19185523, 19185524]; NDUFB7 [PMID 3597357, 7180843, 9214289, 19185523, 19185524]; NDUFB8 [PMID 3597357, 7180843, 9214289, 19185523, 19185524]; NDUFB9 [PMID 3597357, 7180843, 9214289, 19185523, 19185524]; NDUFC1 [PMID 3597357, 7180843, 9214289, 19185523, 19185524]; NDUFC2 [PMID 3597357, 7180843, 9214289, 19185523, 19185524]; NDUFS1 [PMID 3597357, 7180843, 9214289, 19185523, 19185524]; NDUFS2 [PMID 3597357, 7180843, 9214289, 19185523, 19185524]; NDUFS3 [PMID 3597357, 7180843, 9214289, 19185523, 19185524]; NDUFS4 [PMID 3597357, 7180843, 9214289, 19185523, 19185524]; NDUFS5 [PMID 3597357, 7180843, 9214289, 19185523, 19185524]; NDUFS6 [PMID 3597357, 7180843, 9214289, 19185523, 19185524]; NDUFS7 [PMID 3597357, 7180843, 9214289, 19185523, 19185524].
PYCR2 catalyses a step that follows the step catalysed by NDUFS8 [PMID 3597357, 7180843, 9214289, 19185523, 19185524]; NDUFV1 [PMID 3597357, 7180843, 9214289, 19185523, 19185524]; NDUFV2 [PMID 3597357, 7180843, 9214289, 19185523, 19185524]; NDUFV3 [PMID 3597357, 7180843, 9214289, 19185523, 19185524]; NUDT12 [PMID 438652, 3741411, 6173037, 6884990, 10749848, 10884298 and 3 more]; NUDT2 [PMID 438652, 6173037, 7767787, 9479504, 10749848, 10884298 and 1 more]; NUDT5 [PMID 438652, 6173037, 10567213, 10722730, 10749848, 10884298 and 2 more]; OXSM [PMID 438652, 6173037, 9759482, 10749848, 10884298, 14598172 and 2 more]; PDE10A [PMID 438652, 6173037, 8884271, 9210593, 9419816, 10725373 and 18 more]; PDE11A [PMID 438652, 6173037, 8884271, 9210593, 9419816, 10725373 and 18 more]; PDE1B [PMID 438652, 6173037, 8884271, 9210593, 9419816, 10725373 and 18 more]; PDE1C [PMID 438652, 6173037, 8884271, 9210593, 9419816, 10725373 and 18 more]; PDE3A [PMID 438652, 6173037, 8884271, 9210593, 9419816, 10725373 and 18 more]; PDE4A [PMID 438652, 6173037, 8884271, 9210593, 9419816, 10725373 and 18 more]; PDE4B [PMID 438652, 6173037, 8884271, 9210593, 9419816, 10725373 and 18 more]; PDE4D [PMID 438652, 6173037, 8884271, 9210593, 9419816, 10725373 and 18 more]; PDE7B [PMID 438652, 6173037, 8884271, 9210593, 9419816, 10725373 and 18 more]; PDE8B [PMID 438652, 6173037, 8884271, 9210593, 9419816, 10725373 and 18 more]; PFKL [PMID 340460, 2115809, 2923620, 3338458, 3597357, 8401296 and 7 more]; PFKM [PMID 340460, 2115809, 2923620, 3338458, 3597357, 8401296 and 7 more]; PFKP [PMID 340460, 2115809, 2923620, 3338458, 3597357, 8401296 and 7 more]; PIGW [PMID 438652, 6173037, 10749848, 10884298, 14517336, 15026425]; PPCS [PMID 438652, 6173037, 10749848, 10884298, 15026425]; PRPS1 [PMID 438652, 6173037, 10749848, 10884298, 15026425]; PRPS2 [PMID 438652, 6173037, 10749848, 10884298, 15026425].
PYCR2 catalyses a step that follows the step catalysed by PTS [PMID 1550553, 1651711, 7150615, 8012501, 8188243, 8687463 and 3 more]; SAT1 [PMID 438652, 6173037, 10749848, 10884298, 12803540, 15026425]; SAT2 [PMID 438652, 6173037, 10749848, 10884298, 12803540, 15026425]; SEPHS1 [PMID 438652, 6173037, 6461656, 8811175, 10749848, 10884298 and 1 more]; SLC25A16 [PMID 438652, 6173037, 10749848, 10884298, 14598172, 15026425]; SLC27A2 [PMID 438652, 6173037, 10749848, 10884298, 11591435, 15026425 and 4 more]; SLC27A3 [PMID 438652, 6173037, 10749848, 10884298, 15026425, 16357361 and 3 more]; SLC27A4 [PMID 9, 2009, 438652, 6173037, 10518211, 10749848 and 8 more]; SLC27A5 [PMID 438652, 6173037, 10749848, 10884298, 15026425, 16357361 and 3 more]; SLC27A6 [PMID 438652, 6173037, 10749848, 10884298, 15026425, 16357361 and 3 more]; SLC33A1 [PMID 438652, 6173037, 10749848, 10884298, 15026425]; SLC7A9 [PMID 438652, 6173037, 10749848, 10884298, 11076394, 11076396 and 2 more]; SOAT1 [PMID 438652, 6173037, 8407899, 10749848, 10884298, 15026425 and 1 more]; SOAT2 [PMID 438652, 6173037, 10749848, 10884298, 15026425]; SPTLC1 [PMID 438652, 6173037, 10749848, 10884298, 15026425]; SPTLC2 [PMID 438652, 6173037, 10749848, 10884298, 15026425]; TUSC3 [PMID 3597357, 7180843, 9214289, 19185523, 19185524]; VNN1 [PMID 3597357, 9214289, 10453733, 11047755]; VNN2 [PMID 3597357, 9214289, 10453733, 11047755]; VNN3P [PMID 3597357, 9214289, 10453733, 11047755].
PYCR2 catalyses a step that precedes the step catalysed by AACS [PMID 438652, 6173037, 10749848, 10843999, 10884298, 12623130 and 1 more]; ACAA1 [PMID 3597357, 4062874, 9214289, 10502673]; ACAA2 [PMID 3597357, 4062874, 9214289, 10502673]; ACADM [PMID 2565344, 12654921]; ACADS [PMID 2565344, 12654921]; ACADVL [PMID 11427448, 12654921, 20195903, 20490924]; ACAT2 [PMID 438652, 6173037, 10749848, 10884298, 15026425]; ACLY [PMID 438652, 2295639, 6173037, 10749848, 10884298, 15026425]; ACOT12 [PMID 238571, 438652, 2901103, 6173037, 10749848, 10843999 and 3 more]; ACOT6 [PMID 438652, 6173037, 9153233, 10092594, 10578051, 10749848 and 9 more]; ACP2 [PMID 438652, 3741411, 6173037, 6884990, 10749848, 10884298 and 3 more]; ACP3 [PMID 438652, 3741411, 6173037, 6884990, 10749848, 10884298 and 3 more]; ACP5 [PMID 438652, 3741411, 6173037, 6884990, 10749848, 10884298 and 3 more]; ACP6 [PMID 438652, 3741411, 6173037, 6884990, 10749848, 10884298 and 3 more]; ACSBG2 [PMID 438652, 6173037, 10749848, 10884298, 15026425, 16868315 and 1 more]; ACSL1 [PMID 438652, 1531127, 6173037, 10749848, 10884298, 15026425 and 1 more]; ACSL3 [PMID 438652, 1531127, 6173037, 10749848, 10884298, 15026425 and 1 more]; ACSL4 [PMID 438652, 6173037, 10749848, 10884298, 15026425, 15292367]; ACSL5 [PMID 438652, 1531127, 6173037, 10749848, 10884298, 15026425]; ACSS2 [PMID 438652, 6173037, 10749848, 10843999, 10884298, 12623130 and 1 more]; AK1 [PMID 438652, 6173037, 10749848, 10884298, 15026425]; AK5 [PMID 438652, 6173037, 9434148, 10749848, 10884298, 15026425]; AK7 [PMID 438652, 6173037, 10749848, 10884298, 15026425]; ALDH1A3 [PMID 438652, 6173037, 6884990, 10749848, 10884298, 11579996 and 3 more]; ALDH1B1 [PMID 3597357, 9214289, 10453733, 11047755].
PYCR2 catalyses a step that precedes the step catalysed by ALDH2 [PMID 3597357, 9214289, 10453733, 11047755]; ALDH3A1 [PMID 438652, 6173037, 6884990, 10749848, 10884298, 11579996 and 3 more]; ALDH3A2 [PMID 3597357, 9214289, 10453733, 11047755]; ALDH3B1 [PMID 438652, 6173037, 6884990, 10749848, 10884298, 11579996 and 3 more]; ALDH3B2 [PMID 438652, 6173037, 6884990, 10749848, 10884298, 11579996 and 3 more]; ALDH7A1 [PMID 3597357, 9214289, 10453733, 11047755]; ALDH9A1 [PMID 3597357, 9214289, 10453733, 11047755]; ALPG [PMID 438652, 3741411, 6173037, 6884990, 10749848, 10884298 and 3 more]; ALPI [PMID 438652, 3741411, 6173037, 6884990, 10749848, 10884298 and 3 more]; ALPL [PMID 438652, 3741411, 6173037, 6884990, 10749848, 10884298 and 3 more]; ALPP [PMID 438652, 3741411, 6173037, 6884990, 10749848, 10884298 and 3 more]; AMPD1 [PMID 438652, 1400401, 2345176, 6173037, 10749848, 10884298 and 1 more]; AMPD2 [PMID 438652, 1400401, 2345176, 6173037, 10749848, 10884298 and 1 more]; AMPD3 [PMID 438652, 1400401, 2345176, 6173037, 10749848, 10884298 and 1 more]; BAAT [PMID 438652, 6173037, 9153233, 10092594, 10578051, 10749848 and 10 more]; CFAP410 [PMID 340460, 2115809, 2923620, 3338458, 3597357, 8401296 and 7 more]; CHAT [PMID 438652, 6173037, 10749848, 10861222, 10884298, 15026425]; CPT1A [PMID 44, 438652, 3955080, 6173037, 7551818, 7977144 and 33 more]; CPT1B [PMID 44, 438652, 3955080, 6173037, 7551818, 7977144 and 33 more]; CPT1C [PMID 44, 438652, 3955080, 6173037, 7551818, 7977144 and 33 more]; CPT2 [PMID 44, 438652, 3955080, 6173037, 7551818, 7977144 and 33 more]; DBI [PMID 3597357, 8001684, 9214289, 11859412, 16908521, 20511713]; DHODH [PMID 3597357, 9214289, 9693067, 10727948]; ECI1 [PMID 8012501, 8188243, 15351645]; ENPP1 [PMID 438652, 3741411, 6173037, 6884990, 10749848, 10884298 and 3 more].
PYCR2 catalyses a step that precedes the step catalysed by ENTPD1 [PMID 3081514, 3597357, 9214289]; ENTPD3 [PMID 3081514, 3597357, 9214289]; ENTPD8 [PMID 3081514, 3597357, 9214289]; ETFDH [PMID 3597357, 9214289, 10444348, 12049629]; FASN [PMID 438652, 6173037, 9759482, 10749848, 10884298, 11756679 and 4 more]; GLYAT [PMID 657530, 3597357, 3707752, 9214289, 11406611]; GLYCTK [PMID 438652, 4561013, 6173037, 10749848, 10884298, 12815048 and 1 more]; GPD2 [PMID 438652, 1924964, 2009071, 2884217, 6173037, 7341659 and 4 more]; HADHB [PMID 3597357, 4062874, 9214289, 10502673, 12654921, 20195903 and 1 more]; IDH1 [PMID 438652, 1735445, 1988962, 2355017, 6173037, 6361812 and 4 more]; IDH2 [PMID 438652, 1735445, 1988962, 2355017, 6173037, 6361812 and 4 more]; IVD [PMID 3597357, 9214289]; MARK1 [PMID 340460, 2115809, 2923620, 3338458, 3597357, 8401296 and 7 more]; MCCC1 [PMID 3597357, 9214289, 11181649, 11406611]; MCCC2 [PMID 3597357, 9214289, 11181649, 11406611]; MPST [PMID 8012501, 8188243, 12654921]; MYO5B [PMID 3597357, 4062874, 9214289, 10502673]; NDUFA1 [PMID 3597357, 7180843, 9214289, 19185523, 19185524]; NDUFA10 [PMID 3597357, 7180843, 9214289, 19185523, 19185524]; NDUFA11 [PMID 3597357, 7180843, 9214289, 19185523, 19185524]; NDUFA12 [PMID 3597357, 7180843, 9214289, 19185523, 19185524]; NDUFA13 [PMID 3597357, 7180843, 9214289, 19185523, 19185524]; NDUFA2 [PMID 3597357, 7180843, 9214289, 19185523, 19185524]; NDUFA3 [PMID 3597357, 7180843, 9214289, 19185523, 19185524]; NDUFA4 [PMID 3597357, 7180843, 9214289, 19185523, 19185524].
PYCR2 catalyses a step that precedes the step catalysed by NDUFA5 [PMID 3597357, 7180843, 9214289, 19185523, 19185524]; NDUFA6 [PMID 3597357, 7180843, 9214289, 19185523, 19185524]; NDUFA7 [PMID 3597357, 7180843, 9214289, 19185523, 19185524]; NDUFA8 [PMID 3597357, 7180843, 9214289, 19185523, 19185524]; NDUFA9 [PMID 3597357, 7180843, 9214289, 19185523, 19185524]; NDUFAB1 [PMID 3597357, 7180843, 9214289, 19185523, 19185524]; NDUFB1 [PMID 3597357, 7180843, 9214289, 19185523, 19185524]; NDUFB10 [PMID 3597357, 7180843, 9214289, 19185523, 19185524]; NDUFB2 [PMID 3597357, 7180843, 9214289, 19185523, 19185524]; NDUFB3 [PMID 3597357, 7180843, 9214289, 19185523, 19185524]; NDUFB4 [PMID 3597357, 7180843, 9214289, 19185523, 19185524]; NDUFB5 [PMID 3597357, 7180843, 9214289, 19185523, 19185524]; NDUFB6 [PMID 3597357, 7180843, 9214289, 19185523, 19185524]; NDUFB7 [PMID 3597357, 7180843, 9214289, 19185523, 19185524]; NDUFB8 [PMID 3597357, 7180843, 9214289, 19185523, 19185524]; NDUFB9 [PMID 3597357, 7180843, 9214289, 19185523, 19185524]; NDUFC1 [PMID 3597357, 7180843, 9214289, 19185523, 19185524]; NDUFC2 [PMID 3597357, 7180843, 9214289, 19185523, 19185524]; NDUFS1 [PMID 3597357, 7180843, 9214289, 19185523, 19185524]; NDUFS2 [PMID 3597357, 7180843, 9214289, 19185523, 19185524]; NDUFS3 [PMID 3597357, 7180843, 9214289, 19185523, 19185524]; NDUFS4 [PMID 3597357, 7180843, 9214289, 19185523, 19185524]; NDUFS5 [PMID 3597357, 7180843, 9214289, 19185523, 19185524]; NDUFS6 [PMID 3597357, 7180843, 9214289, 19185523, 19185524]; NDUFS7 [PMID 3597357, 7180843, 9214289, 19185523, 19185524].
PYCR2 catalyses a step that precedes the step catalysed by NDUFS8 [PMID 3597357, 7180843, 9214289, 19185523, 19185524]; NDUFV1 [PMID 3597357, 7180843, 9214289, 19185523, 19185524]; NDUFV2 [PMID 3597357, 7180843, 9214289, 19185523, 19185524]; NDUFV3 [PMID 3597357, 7180843, 9214289, 19185523, 19185524]; NT5C2 [PMID 438652, 6173037, 10749848, 10884298, 11133996, 15026425]; NUDT12 [PMID 438652, 3741411, 6173037, 6884990, 10749848, 10884298 and 3 more]; OXSM [PMID 438652, 6173037, 9759482, 10749848, 10884298, 14598172 and 2 more]; PFKL [PMID 340460, 2115809, 2923620, 3338458, 3597357, 8401296 and 7 more]; PFKM [PMID 340460, 2115809, 2923620, 3338458, 3597357, 8401296 and 7 more]; PFKP [PMID 340460, 2115809, 2923620, 3338458, 3597357, 8401296 and 7 more]; PRPS1 [PMID 438652, 6173037, 10749848, 10884298, 15026425]; PRPS2 [PMID 438652, 6173037, 10749848, 10884298, 15026425]; PTS [PMID 1550553, 1651711, 7150615, 8012501, 8188243, 8687463 and 3 more]; SLC25A16 [PMID 438652, 6173037, 10749848, 10884298, 14598172, 15026425]; SLC27A2 [PMID 438652, 6173037, 10749848, 10884298, 11591435, 15026425 and 4 more]; SLC27A3 [PMID 438652, 6173037, 10749848, 10884298, 15026425, 16357361 and 3 more]; SLC27A4 [PMID 9, 2009, 438652, 6173037, 10518211, 10749848 and 8 more]; SLC27A5 [PMID 438652, 6173037, 10749848, 10884298, 15026425, 16357361 and 3 more]; SLC27A6 [PMID 438652, 6173037, 10749848, 10884298, 15026425, 16357361 and 3 more]; SLC7A9 [PMID 438652, 6173037, 10749848, 10884298, 11076394, 11076396 and 2 more]; TUSC3 [PMID 3597357, 7180843, 9214289, 19185523, 19185524]; VNN1 [PMID 3597357, 9214289, 10453733, 11047755]; VNN2 [PMID 3597357, 9214289, 10453733, 11047755]; VNN3P [PMID 3597357, 9214289, 10453733, 11047755].
PYCR2 controls consumption of (S)-3-hydroxylauroyl-CoA [PMID 8012501, 8188243]; 3-methylbut-2-enoyl-CoA(4-) [PMID 3597357, 9214289]; adenosine 5'-monophosphate [PMID 438652, 6173037, 10749848, 10884298, 15026425]; chenodeoxycholate [PMID 438652, 6173037, 10749848, 10884298, 15026425]; chenodeoxycholoyl-CoA [PMID 438652, 6173037, 10749848, 10884298, 15026425]; coenzyme A(4-) [PMID 438652, 6173037, 10749848, 10884298, 15026425]; coenzyme Q10 [PMID 3597357, 9214289]; isovaleryl-CoA(4-) [PMID 3597357, 9214289]; myristoyl-CoA(4-) [PMID 12654921]; trans-dodec-2-enoyl-CoA(4-) [PMID 8012501, 8188243]; trans-tetradec-2-enoyl-CoA(4-) [PMID 12654921]; ubiquinol-10 [PMID 3597357, 9214289].
PYCR2 controls production of (S)-3-hydroxylauroyl-CoA [PMID 8012501, 8188243]; 3-methylbut-2-enoyl-CoA(4-) [PMID 3597357, 9214289]; adenosine 5'-monophosphate [PMID 438652, 6173037, 10749848, 10884298, 15026425]; chenodeoxycholate [PMID 438652, 6173037, 10749848, 10884298, 15026425]; chenodeoxycholoyl-CoA [PMID 438652, 6173037, 10749848, 10884298, 15026425]; coenzyme A(4-) [PMID 438652, 6173037, 10749848, 10884298, 15026425]; coenzyme Q10 [PMID 3597357, 9214289]; isovaleryl-CoA(4-) [PMID 3597357, 9214289]; myristoyl-CoA(4-) [PMID 12654921]; trans-dodec-2-enoyl-CoA(4-) [PMID 8012501, 8188243]; trans-tetradec-2-enoyl-CoA(4-) [PMID 12654921]; ubiquinol-10 [PMID 3597357, 9214289].